MNXR201971: reaction in the MetaNetX namespace

Reaction: diphosphate (MNXM11) + (2S,3R,11S)-aszonalenin (MNXM1377914) = dimethylallyl diphosphate (MNXM132) + (S)-benzodiazepinedione (MNXM1377916)
Mass and charge balanced.

The same reaction in each source database:
- Rhea 73731: (S)-benzodiazepinedione + dimethylallyl diphosphate = (2S,3R,11S)-aszonalenin + diphosphate
